Creosote
Lytechinus anamesus, Comparative Toxicogenomics Database, MeSH D003407

Creosote affects the localization of protein:
- CTNNB1 (PMID 12604173)
